CCNL1: innate immunity interactions
Curated in InnateDB. Organism: Homo sapiens.

APP physically associates with CCNL1 (physical association). protein array, PMID 21832049
CDK11A physically associates with CCNL1 (physical association). anti tag coimmunoprecipitation, epithelial cell, embryonic kidney cell line, PMID 22988298